Type: protein
Organism: Homo sapiens

Targets:
[this protein] is a component of GABA-A (a4-b1-g2) receptor (complex). PMID 18790874
[this protein] is a component of GABA-A (a4-b2-d) receptor (complex). PMID 18790874
[this protein] is a component of GABA-A (a4-b3-d) receptor (complex). PMID 18790874

Regulator: GABRA4
Identifier: P48169
Protein name: Gamma-aminobutyric acid receptor subunit alpha-4